Source: MetaCyc pathway diagram

Processes:
1. (2E,6E)-farnesyl diphosphate + IPP => diphosphate + GGPP
   catalysed by: CrtE; farnesyl diphosphate synthase; phomopsene synthase; ophiobolin F synthase; geranylgeranyl pyrophosphate synthase [endoplasmic reticulum]; PaxG [peroxisome]; geranylgeranyl pyrophosphate synthase [mitochondrion]; IdsA (needs or is activated by Mg2+, Mn2+); farnesyltranstransferase; stellata-2,6,19-triene synthase; fusicocca-2,10(14)-diene synthase; geranylgeranyl pyrophosphate synthase; geranylgeranyl pyrophosphate synthase [chloroplast]; geranylgeranyl diphosphate synthase; fusicoccadiene synthase
2. H2O + GGPP => diphosphate + geranylgeraniol
   catalysed by: geranylgeranyl diphosphate diphosphatase II (inhibited by Co2+, Mn2+, Zn2+); geranylgeranyl diphosphate diphosphatase I
3. O2 + H+ + geranylgeraniol + NADPH => H2O + plaunotol + NADP+
   catalysed by: geranylgeraniol 18-hydroxylase

The pathway described above is: plaunotol biosynthesis

Identifier: PWY-6691
